The Putative 4 - 5 TMS DoxD (DoxD) superfamily (TC 9.B.365)
===========================================================

Transporter Classification Database family. Class 9: Incompletely Characterized Transport Systems; subclass 9.B: Putative transport proteins. 5 transport systems.

9.B.365.1.1  DoxD-like protein (FP07291, CL0131) MauE or TMEM101, methylamine utilization protein, of 257 aas and 5 TMSs in a 1 + 2 + 2 TMS arrangement.
  Example: MauE of Methylorubrum extorquens (Methylobacterium extorquens)
  Protein: mauE (Q49125) - Methylamine utilization protein MauE - Methylorubrum extorquens (strain ATCC 14718 / DSM 1338 / JCM 2805 / NCIMB 9133 / AM1) (Methylobacterium extorquens) - 5 TMS - Cell membrane / Multi-pass membrane protein

9.B.365.2.1  RclC (PF04224, CL0131 DufD-like) of 215 aas and 5 TMSs in a 2 + 2 + 1 TMS arrangement.
  Example: RclC of Helicobacter pylori (Campylobacter pylori)
  Protein: O25289 - Uncharacterized protein - Helicobacter pylori (strain ATCC 700392 / 26695) - 5 TMS

9.B.365.3.1  DoxD-like protein (TMEM101; PF15111; CL0131) of 257 aas and 8 TMSs in a 1 + 2 + 2 + 2 + 1 TMS arrangement.
  Example: TMEM101 of Homo sapiens
  Protein: TMEM101 (Q96IK0) - Transmembrane protein 101 - Homo sapiens (Human) - 8 TMS - Membrane / Multi-pass membrane protein

9.B.365.4.1  DoxD-like protein (PF13781; CL131), DoxX, NAD-dependent epimerase/dehydratase, of 430 aas and 4 C-terminal TMSs.
  Example: DoxX of Xanthobacter autotrophicus
  Protein: A7IKV9 - NAD-dependent epimerase/dehydratase - Xanthobacter autotrophicus (strain ATCC BAA-1158 / Py2) - 4 TMS

9.B.365.5.1  LMF1, DoxD-like protein (PF06762; CL131), Lipase maturation factor, of 644 aas and 11 TMSs in a 1 + 4 + 5 + 1 TMS arrangement.
  Example: LMF1 of Tetranychus urticae (Two-spotted spider mite)
  Protein: T1KS50 - Lipase maturation factor - Tetranychus urticae (Two-spotted spider mite) - 10 TMS - Endoplasmic reticulum membrane / Multi-pass membrane protein